Organism: Marinobacter nauticus (strain ATCC 700491 / DSM 11845 / VT8) (Marinobacter aquaeolei)

Sub-pathway: D-glyceraldehyde 3-phosphate from glycerone phosphate
Step 1 of 1: Triosephosphate isomerase, gene tpiA (Maqu_3352), UniProt A1U604, EC 5.3.1.1
  D-glyceraldehyde 3-phosphate = dihydroxyacetone phosphate [RHEA:18585]
  Location: Cytoplasm
  Evidence for the pathway: by sequence model

Sub-pathway: pyruvate from D-glyceraldehyde 3-phosphate
Step 2 of 5: Phosphoglycerate kinase, gene pgk (Maqu_3038), UniProt A1U543, EC 2.7.2.3
  (2R)-3-phosphoglycerate + ATP = (2R)-3-phospho-glyceroyl phosphate + ADP [RHEA:14801]
  Location: Cytoplasm
  Evidence for the pathway: by sequence model
Step 4 of 5: Enolase, gene eno (Maqu_0921), UniProt A1TZ48, EC 4.2.1.11
  (2R)-2-phosphoglycerate = phosphoenolpyruvate + H2O [RHEA:10164]
  Cofactors: Mg(2+)
  Location: Cytoplasm. Secreted. Cell surface
  Evidence for the pathway: by sequence model

Pathway: glycolysis (carbohydrate degradation) in Marinobacter nauticus (strain ATCC 700491 / DSM 11845 / VT8) (Marinobacter aquaeolei).
